MNXR154585: Alginate secretion AlgE dependent

Reaction: Alginate 2 units of acetylated D mannuronate and 3 units ofL guluronate [side 1] = Alginate 2 units of acetylated D mannuronate and 3 units ofL guluronate [side 2]
Mass and charge balanced. Transport between compartments.
Compounds:
- Alginate 2 units of acetylated D mannuronate and 3 units ofL guluronate (MNXM1092547; biggM:algac_MG_23)

The same reaction in each source database:
- BiGG ALGSex9 (Alginate secretion AlgE dependent): Alginate  2 units of acetylated D mannuronate and 3 units ofL guluronate [extracellular] = Alginate  2 units of acetylated D mannuronate and 3 units ofL guluronate [periplasm]
- BiGG EX_algac_MG_23_e (Alginate 2 units of acetylated D mannuronate and 3 units of L guluronate exchange): Alginate  2 units of acetylated D mannuronate and 3 units ofL guluronate [model boundary] = Alginate  2 units of acetylated D mannuronate and 3 units ofL guluronate [extracellular]
